Curated chemical-gene interactions, Comparative Toxicogenomics Database
Organism: Rattus norvegicus

The compound results in decreased activity of protein:
- Gapdh (PMID 15720133)

The compound affects the expression of mRNA:
- Mbp (PMID 22954530)

Interactions in context:
- [vinylidene chloride co-treated with the compound] results in increased expression of HMOX1 protein (PMID 9860887)
- [vinylidene chloride co-treated with the compound] results in increased expression of HSPD1 protein (PMID 9860887)

Compound: chloroacetic acid (MeSH C006972)
